Ortholog: calumenin
KEGG ortholog K23901
Symbol: CALU

Functional classification
* KEGG Orthology (KO) > Brite Hierarchies > Protein families: signaling and cellular processes > Domain-containing proteins not elsewhere classified
* Domain-containing proteins not elsewhere classified > EF-hand domain-containing proteins > CREC family proteins

Genes in model organisms
* Homo sapiens (human): CALU
* Mus musculus (house mouse): Calu
* Drosophila melanogaster (fruit fly): scf
* Caenorhabditis elegans (nematode): calu-1
* Arabidopsis thaliana (thale cress): AT4G27790, AT5G08580
* Rattus norvegicus (rat): Calu
* Danio rerio (zebrafish): calub, calua
* Oryza sativa japonica (Japanese rice): 4326305, 4328760, 4337432

References
* Vorum H et al. Molecular cloning of a cDNA encoding human calumenin, expression in Escherichia coli and analysis of its Ca2+-binding activity. Biochim Biophys Acta 1386:121-31 (1998) PMID:9675259
